MNXR133882: beta-lactamase

Reaction: cephapirin(1-) (MNXM727296) + H2O (WATER) = Substituted beta-amino acid (MNXM740674)
Not balanced or not checked.
Compounds:
- cephapirin(1-) (MNXM727296; chebi:59217), C17H16N3O6S2, charge -1, SMILES CC(=O)OCC1=C(C(=O)[O-])N2C(=O)[C@@H](NC(=O)CSC3=CC=NC=C3)[C@H]2SC1
- H2O (WATER; mnx:WATER), H2O, charge 0, SMILES [H]O[H]
- Substituted beta-amino acid (MNXM740674; sabiorkM:6865)
EC numbers: 3.5.2.6 (beta-lactamase)

The same reaction in each source database:
- SABIO-RK 9655: H2O + Cephapirin = Substituted beta-amino acid
